Relations of Homo sapiens KDR in Comparative Toxicogenomics Database, through Pathway Commons
Pathway Commons computed the links between genes from records about chemicals. Many just mean that two genes share a chemical or a treatment in the cited papers.

KDR changes the state of ALG2 [PMID 18997320]; ALOX5 [PMID 7577949]; ALPP [PMID 16815919]; ANXA5 [PMID 11578147, 16076491]; AOC1 [PMID 12072962]; BID [PMID 19284563]; CALM1 [PMID 15381065, 15628869]; CAPN1 [PMID 31398423]; CASR; CDK5R1 [PMID 18242949]; CP [PMID 17242517]; F8 [PMID 11513607]; GABBR1 [PMID 15627515]; GABBR2 [PMID 15627515]; GAST [PMID 9277405]; IL1B [PMID 21320518]; IL2 [PMID 21320518]; ITGB1BP2 [PMID 23184943]; ITIH1 [PMID 16768462]; ITIH2 [PMID 16768462]; MARCO [PMID 18836211]; MGP [PMID 18369157]; MMP2 [PMID 22314268]; MMP9 [PMID 22314268]; OCLN [PMID 11054866].
KDR changes the state of PCDH19 [PMID 18469813]; PRL [PMID 6197504]; PRLR [PMID 6197504]; PTK2 [PMID 7529876, 9182576, 10640419, 11054866, 11696015, 12391143 and 6 more]; RYR1 [PMID 15381065, 15628869]; S100A13 [PMID 16766622]; S100A2 [PMID 17239974]; S100A8 [PMID 17050004]; S100A9 [PMID 17050004]; SOD1; SUGT1 [PMID 23184943]; TJP1 [PMID 11054866]; TNFAIP6 [PMID 16768462]; TNNC1 [PMID 18212018]; UMOD [PMID 35263610]; WNT5A [PMID 24658506].
KDR controls expression of HIF1A [PMID 23144690].
KDR controls production of Ca ++.
KDR has its expression controlled by AGT; HIF1A [PMID 31953908]; IL10 [PMID 16173061]; NOG [PMID 27188386]; SENP1 [PMID 31953908]; VEGFA [PMID 17289903].
KDR has its state changed by MPO [PMID 16302797, 31248982]; VEGFA [PMID 7999104, 9398617, 10037737, 15644447, 15962004, 17293873].
KDR is affected by (-)-epigallocatechin 3-gallate [PMID 17992120, 20346928]; 1,4-benzoquinone; 17beta-estradiol [PMID 9214597, 17289903, 25982407, 29890199]; 2,3,7,8-tetrachlorodibenzodioxine [PMID 20106945, 26159488, 32109520]; 2-tert-butylhydroquinone [PMID 36206955]; 3,3',5,5'-tetraiodothyroacetic acid [PMID 35151786]; 3,3'-diindolylmethane [PMID 25794856]; Arsenic Trioxide [PMID 18161919, 25088040, 30014256]; Auriculasin [PMID 30236598]; Bisphenol A diglycidyl ether [PMID 21769449]; Delta(9)-tetrahydrocannabinol [PMID 15313899]; Gamabufogenin [PMID 31610157]; Glucose [PMID 22983702, 31655124, 33962019]; Glyphosate [PMID 29890199, 31295307]; L-ascorbic acid [PMID 21919647]; N(alpha)-methyl-L-tryptophan [PMID 31054353]; N-acetyl-L-cysteine [PMID 17992120]; N-acetylsphingosine; O-methyleugenol [PMID 32234424]; Resveratrol [PMID 17992120, 20696143, 21209944, 22314268, 26174951]; SU1498; Trolox [PMID 17992120]; afimoxifene [PMID 29890199]; aflatoxin B1 [PMID 22100608, 28943387]; all-trans-retinoic acid [PMID 17170094, 21934132, 23284745, 25137620, 26272751, 31600526].
KDR is affected by andrographolide [PMID 24814888, 28651835]; apigenin [PMID 35513012]; arsenite(3-) [PMID 23974009]; aspartame [PMID 20837131]; belinostat [PMID 26272509, 27188386]; benzo[a]pyrene [PMID 20106945, 27901495]; bis(2-chloroethyl) sulfide [PMID 16173061]; bisdemethoxycurcumin [PMID 35752269]; bisphenol A [PMID 22045264, 22649256, 25982407, 26063408, 30951980, 32156529 and 1 more]; bortezomib [PMID 16985072]; cadmium atom [PMID 21425301]; calcium silicate [PMID 21762757]; clozapine [PMID 34122009]; cobalt dichloride [PMID 19320972]; cordycepin [PMID 33014856, 36731150]; coumarin [PMID 32578917]; crocidolite asbestos [PMID 21762757]; curcumin [PMID 17960570, 35752269]; cyclosporin A [PMID 20106945]; deguelin [PMID 19139008]; demethoxycurcumin [PMID 17960570, 35752269]; desferrioxamine B [PMID 33962019]; dioscin [PMID 25111127]; dioxygen [PMID 8537383, 31953908, 34541741, 35513012]; dorsomorphin [PMID 27188386].
KDR is affected by doxorubicin [PMID 29803840]; embelin [PMID 24694877]; entinostat [PMID 26272509, 27188386]; ethyl trans-caffeate [PMID 24892518]; galaxolide [PMID 34687775]; haloperidol [PMID 34122009]; hexachlorobenzene [PMID 26358519]; medroxyprogesterone acetate [PMID 18497975]; melatonin [PMID 33962019]; melittin [PMID 23110475]; methyl caffeate [PMID 25481497]; methylisothiazolinone [PMID 31629900]; methylmercury chloride [PMID 23179753, 28001369]; methylmercury compound [PMID 24213003]; microcystin-LR [PMID 36206955]; orantinib [PMID 16144927]; orlistat [PMID 17012255]; panobinostat [PMID 27188386]; paracetamol [PMID 29067470]; perfluorononanoic acid [PMID 32588087]; perfluorooctane-1-sulfonic acid [PMID 19162173, 32588087]; platycodin D [PMID 25250884]; ponatinib [PMID 19878872, 21561767]; progesterone [PMID 18692832, 20726854]; quercetin [PMID 23094058].
KDR is affected by quercitrin [PMID 25193878]; quinacrine [PMID 35724837]; quinazolines; rigosertib [PMID 25472472]; silver molecular entity [PMID 29703973]; sodium arsenite [PMID 29044176]; sorafenib [PMID 16985072, 19139124]; sphingosine 1-phosphate [PMID 15741222]; sunitinib [PMID 31533062]; superoxide [PMID 19571580]; tanespimycin [PMID 22810956]; thalidomide; triclosan [PMID 30510588]; urea [PMID 16000000]; valproic acid [PMID 17963808, 23179753, 25137620, 25979313, 26272751, 28001369 and 1 more]; valsartan [PMID 14638905, 15005273]; vorinostat [PMID 26272509, 27188386].
KDR is in a complex with CDH5 [PMID 18662404, 25800053]; PTPN6; VEGFA [PMID 13678960].